D-galactose 6-phosphate degradation in Staphylococcus aureus (strain Mu3 / ATCC 700698)

Class: Carbohydrate metabolism

Sub-pathway: D-tagatose 6-phosphate from D-galactose 6-phosphate
Step 1 of 1: Galactose-6-phosphate isomerase subunit LacA, gene lacA (SAHV_2179), UniProt A7X579, EC 5.3.1.26
  aldehydo-D-galactose 6-phosphate = keto-D-tagatose 6-phosphate [RHEA:13033]
  Evidence for the pathway: by sequence model
Step 1 of 1: Galactose-6-phosphate isomerase subunit LacB, gene lacB (SAHV_2178), UniProt A7X578, EC 5.3.1.26
  aldehydo-D-galactose 6-phosphate = keto-D-tagatose 6-phosphate [RHEA:13033]
  Evidence for the pathway: by sequence model
